cmk1
Schizosaccharomyces pombe, iPTMnet

Note: the organism is that of the substrates

Substrates (phosphorylation sites) (1):
- cmk1 (calcium/calmodulin-dependent protein kinase Cmk1): T192 (UniProt); PMID 10617667
